capreomycidine synthase
Rhea reaction RHEA:38159

Enzyme classification: EC 4.2.1.145, capreomycidine synthase
Equation: (2S,3S)-hydroxyarginine = (2S,3R)-capreomycidine + H2O
Left side:
- (2S,3S)-hydroxyarginine [(3S)-3-hydroxy-L-arginine(1+)]: CHEBI:73938; formula C6H15N4O3, charge 1; SMILES NC(=[NH2+])NCC[C@H](O)[C@H]([NH3+])C(=O)[O-]
Right side:
- (2S,3R)-capreomycidine [(2S,3R)-capreomycidine(1+)]: CHEBI:75665; formula C6H13N4O2, charge 1; SMILES [NH2+]=C1NCC[C@H]([C@H]([NH3+])C(=O)[O-])N1
- H2O [water]: CHEBI:15377; formula H2O, charge 0; SMILES O
Reaction SMILES (left to right): NC(=[NH2+])NCC[C@H](O)[C@H]([NH3+])C(=O)[O-]>>[H][C@]1([C@H]([NH3+])C(=O)[O-])CCNC(=[NH2+])N1.[H]O[H]
Status: approved, chemically balanced.
Cross-references: KEGG R09364; MetaCyc RXN-14636

Enzymes curated in Swiss-Prot (1 proteins, 1 organisms):
- Streptomyces vinaceus: vioD, Capreomycidine synthase (Q84CG1; experimental; PMID:15368581, PMID:15368582)

Literature: PMID:15368582, PMID:15368581
